A biosynthetic gene cluster
Organism: Streptomyces clavuligerus ATCC 27064 (NCBI taxon 1901)
Biosynthetic class: terpene
Locus: DS570637.1, positions 74962-79952
Annotation: completeness unknown, quality questionable.

Genes, in cluster order
SSCG_02149 (EDY49121.1; 448 aa, - strand): cytochrome P450 hydroxylase. predicted role: biosynthetic, additional; domains p450
SSCG_02150 (EDY49122.1; 327 aa, - strand): terpene synthase. predicted role: biosynthetic; domains Terpene_synth_C
SSCG_02151 (EDY49123.1; 285 aa, - strand): methyltransferase type 12. predicted role: biosynthetic, additional
SSCG_02152 (EDY49124.1; 461 aa, + strand): hypothetical protein. predicted role: biosynthetic, additional; domains Pyr_redox_2, DAO

References: PMID 21276937

This cluster makes (-)-δ-cadinene (MIBiG BGC0000674).

Compounds
(-)-δ-cadinene: C15H24, 204.1878 Da; SMILES CC1=C[C@@H]2[C@H](CCC(=C2CC1)C)C(C)C; bioactivity: cytotoxic; database ids pubchem:12306055